CPD1G-1344 (cpd37299) in ModelSEED biochemistry

formula C90H172O13, charge 0, mass 1462.3; SMILES CCCCCCCCCCCCCCCCCCCCCCCCCCC(C(=O)OC[C@H]1O[C@H](O[C@H]2O[C@H](CO)[C@@H](O)[C@H](O)[C@H]2O)[C@H](O)[C@@H](O)[C@@H]1O)[C@H](O)CCCCCCCCCCCCCCCC1CC1CCCCCCCCCCC1CC1CCCCCCCCCCCCCCCCCC; InChIKey HASPJLRXBAGTID-BGZCIIMLSA-N

MetaCyc CPD1G-1344

Formed in:
- H2O [inside] + ATP [inside] + CPD1G-1344 [inside] => ADP [inside] + Phosphate [inside] + H+ [inside] + CPD1G-1344 [outside] (rxn26558, EC 3.6.3.-)
- H2O + 6-O-mycolyl-trehalose-6-phosphate => Phosphate + CPD1G-1344 (rxn26560, EC 3.1.3.12)
Consumed in:
- Mycobacterial-Arabinogalactans + CPD1G-1344 <=> TRHL + MAPc (rxn26572, EC 2.3.1.-)
- 2 CPD1G-1344 => TRHL + alpha,alpha'-Trehalose 6,6'-bismycolate (rxn48575)